a 1-O-(1Z-alkenyl)-sn-glycero-3-phosphoethanolamine + octadecanoyl-CoA = 1-O-(1Z)-alkenyl-2-octadecanoyl-sn-glycero-3-phosphoethanolamine + CoA
Rhea reaction RHEA:37759

Left side:
- a 1-O-(1Z-alkenyl)-sn-glycero-3-phosphoethanolamine [1-(Z)-alk-1-enyl-sn-glycero-3-phosphoethanolamine zwitterion]: CHEBI:77288; formula C7H15NO6PR, charge 0; SMILES */C=C\OC[C@@H](O)COP(=O)([O-])OCC[NH3+]
- octadecanoyl-CoA [stearoyl-CoA(4−)]: CHEBI:57394; formula C39H66N7O17P3S, charge -4; SMILES CCCCCCCCCCCCCCCCCC(=O)SCCNC(=O)CCNC(=O)[C@H](O)C(C)(C)COP(=O)([O-])OP(=O)([O-])OC[C@H]1O[C@@H](n2cnc3c(N)ncnc32)[C@H](O)[C@@H]1OP(=O)([O-])[O-]
Right side:
- 1-O-(1Z)-alkenyl-2-octadecanoyl-sn-glycero-3-phosphoethanolamine [1-(Z)-alk-1-enyl-2-stearoyl-sn-glycero-3-phosphoethanolamine zwitterion]: CHEBI:77302; formula C25H49NO7PR, charge 0; SMILES */C=C\OC[C@H](COP(=O)([O-])OCC[NH3+])OC(=O)CCCCCCCCCCCCCCCCC
- CoA [coenzyme A(4−)]: CHEBI:57287; formula C21H32N7O16P3S, charge -4; SMILES CC(C)(COP(=O)([O-])OP(=O)([O-])OC[C@H]1O[C@@H](n2cnc3c(N)ncnc32)[C@H](O)[C@@H]1OP(=O)([O-])[O-])[C@@H](O)C(=O)NCCC(=O)NCCS
Reaction SMILES (left to right): */C=C\OC[C@@H](O)COP(=O)([O-])OCC[NH3+].CCCCCCCCCCCCCCCCCC(=O)SCCNC(=O)CCNC(=O)[C@H](O)C(C)(C)COP(=O)([O-])OP(=O)([O-])OC[C@H]1O[C@@H](N2C=NC3=C2N=CN=C3N)[C@H](O)[C@@H]1OP(=O)([O-])[O-]>>*/C=C\OC[C@H](COP(=O)([O-])OCC[NH3+])OC(=O)CCCCCCCCCCCCCCCCC.CC(C)(COP(=O)([O-])OP(=O)([O-])OC[C@H]1O[C@@H](N2C=NC3=C2N=CN=C3N)[C@H](O)[C@@H]1OP(=O)([O-])[O-])[C@@H](O)C(=O)NCCC(=O)NCCS
Status: approved, chemically balanced.
Gene Ontology function: GO:0047166 1-alkenylglycerophosphoethanolamine O-acyltransferase activity
Specific form of: a 1-O-(1Z-alkenyl)-sn-glycero-3-phosphoethanolamine + an acyl-CoA = a 1-O-(1Z-alkenyl)-2-acyl-sn-glycero-3-phosphoethanolamine + CoA (RHEA:16245)

Enzymes curated in Swiss-Prot (2 proteins, 2 organisms):
- Homo sapiens (Human): LPCAT4, Lysophospholipid acyltransferase LPCAT4 (Q643R3; physiological direction left-to-right; experimental; PMID:18458083)
- Mus musculus (Mouse): Lpcat4, Lysophospholipid acyltransferase LPCAT4 (Q6NVG1; physiological direction left-to-right; by similarity)

Literature: PMID:18458083
